4-Acetamido-4'-isothiocyanatostilbene-2,2'-disulfonic Acid
Caenorhabditis elegans, Comparative Toxicogenomics Database, MeSH D012856

4-Acetamido-4'-isothiocyanatostilbene-2,2'-disulfonic Acid results in decreased activity of protein:
- folt-1 (PMID 17475669)

Interactions in context:
- 4-Acetamido-4'-isothiocyanatostilbene-2,2'-disulfonic Acid inhibits the reaction [FOLT-1 protein results in increased uptake of Folic Acid] (PMID 17475669)
